Organism: Homo sapiens

Regulation collected from pathway and interaction resources:
- PRKCA (Protein kinase C alpha type) acts on [this gene product] [PhosphoNetworks, PhosphoSite, phosphoELM; PMID 12974676]
- Signalling regulators without a cited paper, each acts on [this gene product]: PRKACA, PRKX, PRKY [PhosphoSite, phosphoELM]
- Phosphorylation at Thr58 by PRKCA [KEA, PhosphoNetworks, PhosphoSite, phosphoELM; PMID 12974676]; PRKACA [PhosphoSite, phosphoELM]; PRKX [PhosphoSite, phosphoELM]; PRKY [PhosphoSite, phosphoELM]

Intercellular roles and location: intracellular

Target: PPP1R14D
Identifier: Q9NXH3
Protein name: Protein phosphatase 1 regulatory subunit 14D